MNXR190678: Anthranilate phosphoribosyltransferase

Reaction: 5-phospho-alpha-D-ribose 1-diphosphate + anthranilate = diphosphate + N-(5-phospho-beta-D-ribosyl)anthranilate
Mass and charge balanced.
EC numbers: 2.4.2.18 (anthranilate phosphoribosyltransferase)

The same reaction in each source database:
- BiGG ANPRT (Anthranilate phosphoribosyltransferase): Diphosphate + N-(5-Phospho-D-ribosyl)anthranilate = Anthranilate + 5-Phospho-alpha-D-ribose 1-diphosphate
- BiGG ANTPPT (N-(5-Phospho-D-ribosyl)anthranilate:pyrophosphate phosphoribosyl-transferase): H+ + Diphosphate + N-(5-Phospho-D-ribosyl)anthranilate = Anthranilate + 5-Phospho-alpha-D-ribose 1-diphosphate
- KEGG R01073 (N-(5-phospho-D-ribosyl)anthranilate:pyrophosphate phosphoribosyl-transferase): N-(5-Phospho-D-ribosyl)anthranilate + Diphosphate <=> Anthranilate + 5-Phospho-alpha-D-ribose 1-diphosphate
- MetaCyc PRTRANS-RXN: N-(5-phosphoribosyl)-anthranilate + diphosphate <=> anthranilate + 5-phospho-alpha-D-ribose 1-diphosphate
- Rhea 11768: N-(5-phospho-beta-D-ribosyl)anthranilate + diphosphate = 5-phospho-alpha-D-ribose 1-diphosphate + anthranilate
- SABIO-RK 1341: Diphosphate + N-(5-Phospho-D-ribosyl)anthranilate = 5-Phospho-alpha-D-ribose 1-diphosphate + Anthranilate
- ModelSEED rxn00791 (N-(5-Phospho-D-ribosyl)anthranilate:pyrophosphate phosphoribosyl-transferase; Anthranilate phosphoribosyltransferase; N-(5-Phospho-D-ribosyl)anthranilate:pyrophosphate; N-(5-phospho-D-ribosyl)-anthranilate:diphosphate phospho-alpha-D-ribosyltransferase; PR transferase; PRT; Phosphoribosyl-anthranilate diphosphorylase; Phosphoribosyl-anthranilate pyrophosphorylase; R01073; anthranilate 5-phosphoribosylpyrophosphate phosphoribosyltransferase; anthranilate phosphoribosylpyrophosphate phosphoribosyltransferase; anthranilate phosphoribosyltransfer; anthranilate phosphoribosyltransferase; anthranilate-PP-ribose-P phosphoribosyltransferase; anthranilatephosphoribosyltransferase; phosphoribosyl-anthranilate pyrophosphorylase; phosphoribosyl-transferase; phosphoribosylanthranilate pyrophosphorylase; phosphoribosylanthranilate transferase): PPi + H+ + N-5-phosphoribosyl-anthranilate = Anthranilate + PRPP
- ModelSEED rxn28101 (Anthranilate phosphoribosyltransferase; N-(5-Phospho-D-ribosyl)anthranilate:pyrophosphate; N-(5-Phospho-D-ribosyl)anthranilate:pyrophosphate phosphoribosyl-transferase; N-(5-phospho-D-ribosyl)-anthranilate:diphosphate phospho-alpha-D-ribosyltransferase; PR transferase; PRT; PRTRANS-RXN.d; Phosphoribosyl-anthranilate diphosphorylase; Phosphoribosyl-anthranilate pyrophosphorylase; anthranilate 5-phosphoribosylpyrophosphate phosphoribosyltransferase; anthranilate phosphoribosylpyrophosphate phosphoribosyltransferase; anthranilate phosphoribosyltransfer; anthranilate phosphoribosyltransferase; anthranilate-PP-ribose-P phosphoribosyltransferase; anthranilatephosphoribosyltransferase; phosphoribosyl-anthranilate pyrophosphorylase; phosphoribosyl-transferase; phosphoribosylanthranilate pyrophosphorylase; phosphoribosylanthranilate transferase): PPi + H+ + N-5-phosphoribosyl-anthranilate = Anthranilate + PRPP
- ModelSEED rxn38274 (PRTRANS-RXN.e; Anthranilate phosphoribosyltransferase; N-(5-Phospho-D-ribosyl)anthranilate:pyrophosphate; N-(5-Phospho-D-ribosyl)anthranilate:pyrophosphate phosphoribosyl-transferase; N-(5-phospho-D-ribosyl)-anthranilate:diphosphate phospho-alpha-D-ribosyltransferase; PR transferase; PRT; Phosphoribosyl-anthranilate diphosphorylase; Phosphoribosyl-anthranilate pyrophosphorylase; anthranilate 5-phosphoribosylpyrophosphate phosphoribosyltransferase; anthranilate phosphoribosylpyrophosphate phosphoribosyltransferase; anthranilate phosphoribosyltransfer; anthranilate phosphoribosyltransferase; anthranilate-PP-ribose-P phosphoribosyltransferase; anthranilatephosphoribosyltransferase; phosphoribosyl-anthranilate pyrophosphorylase; phosphoribosyl-transferase; phosphoribosylanthranilate pyrophosphorylase; phosphoribosylanthranilate transferase): PPi + H+ + N-5-phosphoribosyl-anthranilate = Anthranilate + PRPP
- VMH ANPRT: anthranilate + 5-Phospho-alpha-D-ribose 1-diphosphate => Diphosphate + N-(5-Phospho-D-ribosyl)anthranilate
